PMAIP1: pathway-derived functional interactions
Reactome functional interaction network. Organism: Homo sapiens.

PMAIP1 is acted on by [expression control] EP300, JUND, TAF1, TP53.
PMAIP1 is functionally linked, without direction, to [same complex, shared input] BCL2L1.